Curated chemical-gene interactions, Comparative Toxicogenomics Database
Organism: Mus musculus

Effects on cell and tissue processes:
- the compound results in increased positive regulation of cell death, in Mammary Glands, Animal, Cells, Cultured (PMID 25330770)

Compound: OSU 03012 (MeSH C500894)
